TRIP4 (thyroid hormone receptor interactor 4)
Signalling relations curated in SPIKE. Organism: Homo sapiens.

- Interacts with: RELA (IP) [PMID 16189514]; RXRA (IP) [PMID 16189514]; TBP (IP) [PMID 16713569]; RARA (IP) [PMID 10454579, 16713569]